# 3-dehydroquinate dehydratase (gene AROQ, UniProt B9KEV8, HMDBP12858); also called 3-dehydroquinase, Type II DHQase

Organism: Campylobacter lari RM2100
EC: 4.2.1.10
Specific function: Catalyzes a trans-dehydration via an enolate intermediate.
Domains: DHquinase_II (PF01220)

## Pathways
Biosynthesis of amino acids (map01230); Biosynthesis of secondary metabolites (map01110); chorismate biosynthesis; Phenylalanine, tyrosine and tryptophan biosynthesis (map00400)

## Associated metabolites
D-Erythrose

## Gene Ontology
Biological process: cellular amino acid biosynthetic process; aromatic amino acid family biosynthetic process; chorismate biosynthetic process
Molecular function: 3-dehydroquinate dehydratase activity

## References
PMID 18713059